flavonoid biosynthesis (in equisetum)

Organisms with evidence: Arabidopsis thaliana, Humulus lupulus, Rubus idaeus, Cannabis sativa, Petunia x hybrida, Medicago sativa, Oryza sativa, Zea mays, Catharanthus roseus, Perilla frutescens, Ginkgo biloba, Fagopyrum tataricum, Citrus unshiu, Equisetum arvense, Petroselinum crispum
Source: MetaCyc

Reactions in order:
1. 3 H+ + (E)-4-coumaroyl-CoA + 3 malonyl-CoA => naringenin chalcone + 3 CO2 + 4 coenzyme A (EC 2.3.1.74; NARINGENIN-CHALCONE-SYNTHASE-RXN)
   enzyme: naringenin chalcone synthase [Arabidopsis thaliana], encoded by CHS (At5g13930)
   enzyme: chalcone synthase, gene not recorded
   enzyme: malonyl-CoA:4-coumaroyl-CoA malonyltransferase (cyclizing) [Humulus lupulus], encoded by CHS (Q9FEY5)
   enzyme: malonyl-CoA:4-coumaroyl-CoA malonyltransferase (cyclizing) [Rubus idaeus], encoded by PKS1 (Q9AU11)
   enzyme: aromatic polyketide synthase [Rubus idaeus], encoded by PKS3 (Q9AU09)
   enzyme: chalcone synthase [Cannabis sativa], encoded by PKS (Q8RVK9)
   enzyme: naringenin-chalcone synthase [Petunia x hybrida], encoded by CHS-A (Q43040)
2. naringenin chalcone => (2S)-naringenin (EC 5.5.1.6; APIGNAR-RXN)
   enzyme: chalcone isomerase, gene not recorded
   enzyme: chalcone isomerase [Medicago sativa], encoded by CHI1 (P28012)
   enzyme: Naringenin chalcone isomerase [Arabidopsis thaliana], encoded by AT5g66220, AT3g55120
   enzyme: Naringenin chalcone isomerase [Oryza sativa], encoded by OJ1754_E06.14
   enzyme: Naringenin chalcone isomerase [Zea mays], encoded by CHI_MAIZE
3. (2S)-naringenin + oxygen + a reduced [NADPH-hemoprotein reductase] => (2S)-eriodictyol + an oxidized [NADPH-hemoprotein reductase] + H2O + H+ (EC 1.14.14.82; RXN-7652)
   enzyme: (2S)-naringenin 3'-hydroxylase [Catharanthus roseus], encoded by CYP76B6 (Q8VWZ7)
   enzyme: (2S)-naringenin 3'-hydroxylase [Perilla frutescens], encoded by CYP75B4 (Q93XJ2)
   enzyme: naringenin,NADPH:oxygen oxidoreductase (3-hydroxylating) [Arabidopsis thaliana], encoded by CYP75B1 (At5g07990)
4. (2S)-eriodictyol + 2-oxoglutarate + oxygen => (+)-taxifolin + succinate + CO2 (EC 1.14.11.9; RXN-7775)
   enzyme: eriodictyol,2-oxoglutarate:oxygen oxidoreductase [Petunia x hybrida], encoded by AN3 (Q07353)
   enzyme: flavanone 3β-hydroxylase, gene not recorded; inhibited by potassium cyanide, EDTA, diethyldithiocarbamate
   enzyme: eriodictyol,2-oxoglutarate:oxygen oxidoreductase [Arabidopsis thaliana], encoded by F3H (At3g51240)
   enzyme: flavanone 3β-hydroxylase, gene not recorded
5. (+)-taxifolin + 2-oxoglutarate + oxygen => quercetin + succinate + CO2 + H2O (EC 1.14.20.6; RXN-527)
   enzyme: flavonol synthase, gene not recorded
   enzyme: quercetin synthase [Ginkgo biloba], encoded by ANS/FLS (Q6RIB1)
   enzyme: taxifolin 2-oxoglutarate-dependent dioxygenase [Fagopyrum tataricum], encoded by FLS1 (F5BR59)
   enzyme: trans dihydroquercetin dioxygenase, gene not recorded (protein flavonol synthase)
   enzyme: quercetin synthase [Citrus unshiu], encoded by FLS (Q9ZWQ9)
   enzyme: trans dihydroquercetin dioxygenase [Arabidopsis thaliana], encoded by FLS
   enzyme: trans dihydroquercetin dioxygenase [Equisetum arvense], encoded by FLS
6. (2S)-naringenin + 2-oxoglutarate + oxygen => (+)-dihydrokaempferol + succinate + CO2 (EC 1.14.11.9; NARINGENIN-3-DIOXYGENASE-RXN)
   enzyme: flavanone 3β-hydroxylase, gene not recorded
   enzyme: naringenin,2-oxoglutarate:oxygen oxidoreductase [Arabidopsis thaliana], encoded by F3H (At3g51240)
   enzyme: naringenin 3-dioxygenase [Ginkgo biloba], encoded by FLS1 (D0UZK7); activated by 2-chloroethylphosphonate, salicylate, 2-cis-abscisate, sucrose
   enzyme: (S)-naringenin 3-dioxygenase [Citrus unshiu], encoded by FLS (Q9ZWQ9)
   follows step 2
7. (+)-dihydrokaempferol + 2-oxoglutarate + oxygen => kaempferol + succinate + CO2 + H2O + H+ (EC 1.14.20.6; RXN1F-93)
   enzyme: dihydrokaempferol dioxygenase, gene not recorded (protein flavonol synthase)
   enzyme: kaempferol synthase [Ginkgo biloba], encoded by FLS1 (D0UZK7); activated by 2-cis-abscisate, salicylate, 2-chloroethylphosphonate, sucrose
   enzyme: flavonol synthase, gene not recorded
   enzyme: dihydrokaempferol 2-oxoglutarate-dependent dioxygenase [Fagopyrum tataricum], encoded by FLS1 (F5BR59)
   enzyme: dihydrokaempferol synthase [Citrus unshiu], encoded by FLS (Q9ZWQ9)
   enzyme: kaempferol synthase [Arabidopsis thaliana], encoded by FLS
   enzyme: kaempferol synthase [Equisetum arvense], encoded by FLS
8. (2S)-eriodictyol + 2-oxoglutarate + oxygen => luteolin + succinate + CO2 + H2O (EC 1.14.20.5; RXN-7687)
   enzyme: eriodictyol: 2-oxoglutarate oxygen oxidoreductase [Petroselinum crispum], encoded by FNSI (Q7XZQ8); cofactors: Fe2+, L-ascorbate; inhibited by Zn2+, 2,4-pyridinedicarboxylate, Cu2+
   follows step 3
9. (2S)-eriodictyol + a reduced [NADPH-hemoprotein reductase] + oxygen => (2S)-dihydrotricetin + an oxidized [NADPH-hemoprotein reductase] + H2O (EC 1.14.13.88; RXN-7921)
   enzyme: eriodictyol,NADPH:oxygen oxidoreductase [Petunia x hybrida], encoded by CYP75A3 (P48419), CYP75A1 (P48418)
   follows step 3
10. (2S)-naringenin + 2-oxoglutarate + oxygen => apigenin + succinate + CO2 + H2O + H+ (EC 1.14.20.5; RXN-7686)
   enzyme: flavone synthase, gene not recorded
   enzyme: naringenin 2-oxoglutarate oxygen oxidoreductase, gene not recorded (protein flavone synthase I); activated by L-ascorbate, Fe2+
   enzyme: naringenin,2-oxoglutarate oxygen oxidoreductase [Petroselinum crispum], encoded by FNSI (Q7XZQ8); cofactors: Fe2+, L-ascorbate; inhibited by 2,4-pyridinedicarboxylate, Zn2+, Cu2+
   enzyme: naringenin,2-oxoglutarate oxygen oxidoreductase [Equisetum arvense], encoded by FNS
   enzyme: naringenin,2-oxoglutarate oxygen oxidoreductase [Oryza sativa], encoded by FNS I-1
   follows step 2

Genes (23): CHS, PKS1, PKS3, PKS, CHS-A, CHI1, AT5g66220, AT3g55120, OJ1754_E06.14, CHI_MAIZE, CYP76B6, CYP75B4, CYP75B1, AN3, F3H, ANS/FLS, FLS1, FLS, FNSI, CYP75A3, CYP75A1, FNS, FNS I-1

Identifier: PWY-6787
Pathway class: Flavonoid Biosynthesis
Expected taxonomic range: Viridiplantae; Equisetum
